(2Z,4Z)-2-amino-5-chlorohexa-2,4-dienedioate (cpd35353) in ModelSEED biochemistry

formula C6H5ClNO4, charge -1, mass 189.555; SMILES [NH3+]/C(=C\C=C(/Cl)C(=O)[O-])C(=O)[O-]; InChIKey KNAXVHYDFDBJMN-CCAGOZQPSA-M

MetaCyc CPD-19779

Formed in:
- H2O + NAD + (2Z,4Z)-2-amino-5-chloro-6-oxohexa-2,4-dienoate => NADH + 2 H+ + (2Z,4Z)-2-amino-5-chlorohexa-2,4-dienedioate (rxn42792, EC 1.2.1.32)
Consumed in:
- H2O + (2Z,4Z)-2-amino-5-chlorohexa-2,4-dienedioate <=> NH3 + (2Z,4Z)-2-chloro-5-hydroxyhexa-2,4-dienedioate (rxn45237)